The CCL2‐CCR2 signalling axis in cancer: Mechanisms and therapeutic targeting
Role of the CCL2‐CCR2 signalling axis in cancer: Mechanisms and therapeutic targeting. Maosen Xu, et al. Cell Prolif. 2021 Oct;54(10):e13115. PMC8488570, F3

The CCL2‐CCR2 axis and transduction pathway. CCR2 is a typical G‐protein‐coupled receptor. When CCR2 binds to its ligand CCL2, a series of downstream signals are activated, such as JAK/STAT, p38MAPK and PI3K/AKT. Then, multiple transcription factors and genes are mobilized, leading to tumour cell growth, proliferation, migration and the increased CCL2 expression

Candidate Homo sapiens genes, from OCR of the figure and alias matching: CCL2, STAT3, CCR2, MTOR
Candidate Mus musculus genes, from OCR of the figure and alias matching: Ccl2, Stat3, Ccr2, Mtor, ras
